EC 2.4.1.102: beta-1,3-galactosyl-O-glycosyl-glycoprotein beta-1,6-N-acetylglucosaminyltransferase (BRENDA) (part 2 of 5)
Reaction: UDP-N-acetyl-alpha-D-glucosamine + beta-D-galactosyl-(1->3)-N-acetyl-alpha-D-galactosaminyl-R = UDP + beta-D-galactosyl-(1->3)-[N-acetyl-beta-D-glucosaminyl-(1->6)]-N-acetyl-alpha-D-galactosaminyl-R
Function in Homo sapiens: Keratin 1 retains C2GnT-M in the Golgi by interacting with its cytoplasmic tail via the rod domain. Keratin 1 plays a critical role in the regulation of O-glycosylation pathways [Petrosyan 2015]; physiological function (mucin-type isozyme core 2 N-acetylglucosaminyltransferase 2/M synthesizes all three beta6GlcNAc branch structures found in secreted mucins) [Petrosyan 2015]; metabolism (O-glycan biosynthesis pathways and proposed O-glycan structures of selected glycosyltransferases, overview. Core 1 dominates the O-glycan repertoire. Core 1 can be further elongated by extended C1 beta3GnT3 enzyme, EC 2.4.1.146, to form extended core 1 structure, or be modified by C2 beta6GnT1 enzyme to form core 2 O-glycans. Three core 2 enzymes, C2 beta6GnT1, 2, and 3, are responsible for biosynthesis of core 2 O-glycans. C2 beta6GnT1 and 3 are almost exclusively responsible for biosynthesis of the core 2 branch, while C2 beta6GnT2 shows a significant core 4 and I-branching activity. Regulation of O-glycan biosynthesis, overview) [Liu 2015]; physiological function (enzyme GCNT1 expression in prostate cancer specimens from radical prostatectomy correlates with prostate cancer aggressiveness) [Kojima 2015]; metabolism (as all fucosyltransferases 8 (FUT8), GnT-III, GnT-IV, and GnT-V use GlcNAc terminated bi-antennary glycan as acceptor substrate, the interplay among these enzymes determines the forms of glycans, e.g. the bisecting modification by GnT-III makes the glycan no longer a substrate for FUT8 and GnT-V) [Tseng 2017]; no effect of core fucosylation of substrate on the glycosyltransferase activity of GnT-III, overview [Tseng 2017]; malfunction (Gcnt1-/-Th1 cells lacking C2-GlcNAcT-I expression show impaired P-lig expression similar to Fut4+7-/-Th1 cells. In contrast to impaired P-lig expression,Gcnt1-/-and Fut4 +7-/- maintain their inflammatory competence as assessed by IFNgamma expression. Functional relevance of Gcnt1 deficiency in CD4+T cells in vivo. In line with a lack of Gcnt1 transcription, naive T cells exhibit a closed histone configuration with lowH3K4me2 and prominent H3K27me3 marks. The active H3K4me2 mark in this region increases in a time-dependent manner during Th1 differentiation) [Mardahl 2016]; physiological function (core 2 beta1,6-N-acetylglucosaminyltransferase-I (C2GlcNAcT-I) is crucial for inflammatory homing of Th1 cells to the skin in vivo, analysis of molecular regulation of the enzyme encoded by gene Gcnt1 in CD4+T helper cells, overview. C2-GlcNAcT-I, encoded by Gcnt1, is essential for generation of P-lig and recruitment of Th1 cells into a skin-DTH reaction. Gcnt1 transcription and subsequent P-lig induction in Th1 cells is governed by binding of STAT4 and T-bet to a distal enhancer and further regulated by epigenetic marks such as H3K27me3. T-cells cultured in vitro under Th1 conditions, i.e. supplemented with IL-12, IFN gamma, and anti-IL-4, but not under Th2 (IL-4, anti-IL-12, anti-IFN gamma) or Th0 (anti-12, anti-IFNgamma and anti-IL-4) conditions, express P-lig, which corresponds to differential Gcnt1 but not Fut7 mRNA expression. STAT4 controls Gcnt1 expression in Th1 cells, several several conserved and non-conserved predicted STAT4 binding sites are determined. Functional importance of STAT4 for P-lig induction and specifically on the enhancer as a transactivating factor. Prolonged T-bet binding to the Gcnt1 enhancer) [Mardahl 2016]
Function in Homo sapiens: malfunction (silencing and functional inhibition of GCNT3 greatly suppresses migration and invasion of melanoma cells, resulting in the loss of S100A8/A9 responsiveness. siRNA-mediated GCNT3 suppression and talniflumate-mediated GCNT3 suppression significantly attenuate the basal ability of in vitro migration of WM-266-4 cells) [Sumardika 2018]; physiological function (beta-1,3-galactosyl-O-glycosyl-glycoprotein beta-1,6-N-acetylglucosaminyltransferase 3 (GCNT3) is a glycosyltransferase that transfers GlcNAc to N-acetylgalactosamine (GalNAc) of the core 1 acceptor structure to form the core 2 branch in the beta-1,6 linkage. In addition to the formation of the core 2 structure, GCNT3 also functions to form the core 4 structure. GCNT3 increases MCAM stability, which enhances S100A8/A9-mediated cancer motility. Among the novel S100A8/A9 receptors, GCNT3 favorably glycosylates the MCAM receptor, extending its half-life and leading to further elevation of S100A8/A9-mediated cellular motility in melanoma cells. GCNT3 plays a pivotal role in the maintenance of MCAM protein at a high level, resulting in the acquisition of strong responsiveness to S100A8/A9 that is linked to increased cellular migration and invasion. GCNT3 expression is positively correlated to MCAM expression in patients with high-grade melanomas. GCNT3 is an upstream regulator of MCAM protein. GCNT3 plays a key role in S100A8/A9-mediated cancer motility. GCNT3 controls MCAM stability by its catalytic activity-mediated glycosyl modification that correlates with a greater ability for cancer cell motility and invasion in response to extracellular S100A8/A9) [Sumardika 2018]; malfunction (GCNT3 overexpression reduces 5-fluorouracil resistance in colorectal cancer (CRC) cells. GCNT3 overexpression reduces proliferation, invasion and changes metabolic capacities of CRC cells. The enzyme's overexpression in epithelial ovarian cancer (EOC) patients is associated with better clinical outcome and response to initial therapy) [Fernandez 2018]; metabolism (integrated transcriptomic and proteomic analyses reveal that GCNT3 is linked to cellular cycle, mitosis and proliferation, response to drugs and metabolism pathways. The vascular epithelial growth factor A (VEGFA) arises as an attractive partner of GCNT3 functions in cell invasion and resistance) [Fernandez 2018]; physiological function (the mucin-type core 2 1,6-N-acetylglucosaminyltransferase enzyme (C2GnT-M), encoded by the GCNT3 gene, is a glycosyltransferase enzyme whose expression is altered in cancer processes. GCNT3 catalyzes the formation of core 2 O-glycan, core 4 O-glycan and I branches and its pattern of expression is mainly associated with colorectal cancer (CRC) prognosis. GCNT3 transfection in certain CRC cells reduces cell proliferation, adhesion, invasion, and induced cell death, and also inhibits tumor growth in vivo. Role of glycosyltransferase enzyme GCNT3 in colon and ovarian cancer prognosis and chemoresistance, overview. Integrated transcriptomic and proteomic analyses reveal that GCNT3 is linked to cellular cycle, mitosis and proliferation, response to drugs and metabolism pathways. GCNT3 overexpression contributes to reduce 5-fluorouracil resistance in metastatic CRC cells. GCNT3 also diminishes cell invasion and VEGFA expression in EOC cells. GCNT3 is a cancer prognostic factor. GCNT3 diminishes cell proliferation, invasion and alters metabolic properties of CRC cells. GCNT3 high-expressing Stage III-IV EOC patients have better response to conventional treatment and clinical outcome) [Fernandez 2018]
Function in Homo sapiens: malfunction (miR-BART1-5p directly targets GCNT3. In addition, miR-BART1-5p mimics transfection is observed to reduce cell proliferation and migration, while miR-BART1-5p inhibitor increases cell proliferation and migration following transfection. In conclusion, both miR-BART1-5p and knockdown of GCNT3 inhibit cell proliferation and migration) [Liu 2020]; physiological function (O-glycan synthase glucosamine (N-acetyl) transferase 3 (GCNT3) is a mucin-type responsible for catalyzing core 2 and core 4 O-glycans and forming O-linked glycosylation in protein biosynthesis. Abnormal expression of GCNT3 promotes the progression of several human cancers. GCNT3 expression in Epstein-Barr virus (EBV)-associated gastric cancer cells and tissues is lower than in EBV-negative gastric cancer cells and tissues, and high expression is significantly associated with advanced tumor-lymph node metastasis. EBV may regulate GCNT3 by affecting the NF-kappaB signaling pathway. Patients with EBV-associated gastric cancer (EBVaGC) have a good survival rate. EBV potentially regulates GCNT3 by affecting the NF-kappaB signaling pathway) [Liu 2020]
Expression in Homo sapiens: down-regulated (inhibitor talniflumate alone and in combination with low-dose gefitinib reduced GCNT3 expression, leading to the disrupted production of mucins in vivo and in vitro) [Rao 2016]; up-regulated (the three chemotherapeutic agents, with different mechanism of action, 5-fluorouracil, bortezomib and paclitaxel significantly induce GCNT3 expression in several cancer cells, but not in drug-unreponsive cells) [Gonzalez-Vallinas 2015]; STAT4 controls Gcnt1 expression in Th1 cells, several conserved and non-conserved predicted STAT4 binding sites are determined [Mardahl 2016]; down-regulated (GCNT3 downregulation by shGCNT3 7, of several shRNAs targeting GCNT3 shGCNT3s, shGCNT3 7 has the best inhibitory capacity (protein and mRNA)) [Fernandez 2018]; up-regulated (modulation of GCNT3 expression in the presence of 5-fluorouracil (5FU) at 0.03 mM, a robust induction of GCNT3 expression is observed in SW family of non-resistant cells with a statistically significant 3.76fold increase in SW620 metastatic cells, while no such induction is observed in SW5FU cells or in HT-29 cell line, which has the highest levels of endogenous GCNT3) [Fernandez 2018]
Localisation in Homo sapiens: microsome [Schachter 1989, Kuhns 1993, Toki 1994]; extracellular secretion into medium of the recombinant enzyme from Sf9 cells [Toki 1997]; extracellular (secretion into medium of the recombinant enzyme from Sf9 cells) [Schwientek 2000]; Golgi apparatus [Gonzalez-Vallinas 2015]; Golgi apparatus (Keratin 1 retains C2GnT-M in the Golgi by interacting with its cytoplasmic tail via the rod domain) [Petrosyan 2015]; isozyme C2GnT-M targets the Golgi at the Giantin site and is recycled by binding to non-muscle myosin IIA, a motor protein, via the cytoplasmic tail. C2GnT-M forms a complex with Giantin before KRT1, demonstrating CT-mediated sequential events of Golgi targeting and retention of C2GnT-M [Petrosyan 2015]
Source tissue in Homo sapiens: colon [Schachter 1989, Vavasseur 1995, Toki 1994, Fernandez 2018]; B-cell [Higgins 1991]; blood platelet [Higgins 1991]; T-lymphocyte [Higgins 1991, Mardahl 2016]; acute myeloid leukemia cell (acute myeloid leukemia blast cell line) [Kuhns 1993, Toki 1994, Brockhausen 1991a]; CML cell (chronic myelogenous leukemia granulocyte cell line) [Kuhns 1993, Brockhausen 1991a]; HT-29 cell (colonic adenocarcinoma cell line) [Vavasseur 1995]; intestinal cancer cell line (NCI498, ileo-caecal carcinoma cell line) [Vavasseur 1995]; KG-1 cell (erythroleukemia cell line) [Vavasseur 1995]; LS-180 cell (colonic adenocarcinoma cell line) [Vavasseur 1995]; lymphocytic leukemia cell (YC2C2 lymphocytic leukemia cell line) [Vavasseur 1995]; not in breast cancer cell lines [Vavasseur 1995]; SW-1116 cell (colonic grade II tumour cell line) [Vavasseur 1995]; SW-403 cell (colonic grade III tumour cell line) [Vavasseur 1995]; SW-48 cell (colonic large ulcerating grade IV tumour cell line, low activity) [Vavasseur 1995]; acute myeloid leukemia cell [Nakamura 1998]; KM-3 cell (pre-B lymphocytic leukemia cell line) [Nakamura 1998]; colon (low content) [Schwientek 2000]; leukocyte (peripheral blood) [Schwientek 2000]; ovary (low content) [Schwientek 2000]; peripheral blood [Schwientek 2000]; small intestine [Schwientek 2000]; spleen (low content) [Schwientek 2000]; testis (low content) [Schwientek 2000]; thymus (high content) [Schwientek 2000]; acute myeloid leukemia cell (18fold increased level compared to normal granulocytes) [Brockhausen 1991a]; CML cell (4fold increased level compared to normal granulocytes) [Brockhausen 1991a]; granulocyte [Brockhausen 1991a]; Caco-2 cell [Brockhausen 1991b]; colonic adenocarcinoma cell [Brockhausen 1991b]; NCI-H292 cell (airway epithelial cell line) [Beum 2005]; LNCaP cell [Hagisawa 2005, Sato 2016]; prostate cancer cell (core2GnT and core 2-branched O-glycans synthesized play a critical role in prostate cancer progression. Core2GnT in prostate carcinoma cells facilitates adhesion to type IV collagen and laminin, and this increased adhesion may be a cause for aggressive tumor formation by prostate cancer cells expressing core2GnT) [Hagisawa 2005]; JURKAT cell (transcription of core 2 beta1,6 N-acetylglucosaminyltransferase-I is controlled by Sp1 in lymphocytes and epithelial cells) [Falkenberg 2007]; NCI-H292 cell (transcription of core 2 beta1,6 N-acetylglucosaminyltransferase-I is controlled by Sp1 in lymphocytes and epithelial cells) [Falkenberg 2007]
Source tissue in Homo sapiens: LNCaP cell (core 2 N-acetylglucosaminyltransferase is downregulated in galectin-1-resistant PSA-LNCaP cells compared with galectin-1-sensitive PSA+ LNCaP cells) [Valenzuela 2007]; dendritic cell (maturation of dendritic cells leads to a rapid change in the expression of glycosyltransferases involved in O-linked glycosylation. A down-regulation of C2GnT1 mRNA and enzymatic activity is observed with a concurrent up-regulation of ST3Gal I and ST6GalNAc II mRNA resulting in a loss of the core 2 structures required for sLex expression as a P-selectin ligand) [Julien 2007]; A-549 cell [Brockhausen 2009]; lung epithelial cell [Brockhausen 2009]; NCI-H292 cell [Brockhausen 2009]; testicular cancer cell [Hatakeyama 2010]; DU-145 cell [Sato 2016]; prostate cancer cell [Sato 2016]; BxPC-3 cell [Rao 2016]; MiaPaCa cell [Rao 2016]; human pancreatic cancer tissue array consisting of 90 cases of tumor and matched normal adjacent tissue with survival data, overview [Rao 2016]; PANC-1 cell [Rao 2016, Petrosyan 2015]; pancreas [Rao 2016]; pancreatic cancer cell [Rao 2016, Gonzalez-Vallinas 2015]; colon cancer cell (differential expression of GCNT3 gene among tumour samples from stage II colon cancer patients by quantitative reverse-transcription PCR, overview) [Gonzalez-Vallinas 2015]; the isozyme is distributed in mucin-secreting tissues along the gastrointestinal tract [Gonzalez-Vallinas 2015]; SW-620 cell [Gonzalez-Vallinas 2015]; endometrial carcinoma cell (expression of C2GnT1 in 84 cases of endometrioid-type endometrial carcinoma, 15 cases of endometrial hyperplasia, and 30 normal endometria, immunohistochemic analysis, overview. C2GnT1 is strongly expressed at the invasive tumour front in several cases) [Miyamoto 2013]; topologically, C2GnT1 is strongly expressed at sites of deep myometrial invasion [Miyamoto 2013]; colon epithelial cell [Petrosyan 2015]; colorectal adenocarcinoma cell [Liu 2015]; HT-29 cell [Liu 2015]; prostate cancer cell (GCNT1 immunohistochemic analysis, overview. The anti-GCNT1 monoclonal antibody shows high specificity against human GCNT1) [Kojima 2015]; CL1-5 cell [Tseng 2017]; CL1-5 Fut8-KD cell [Tseng 2017]; MCF-7 cell [Tseng 2017]; MDA-MB-231 cell [Tseng 2017]; helper T-lymphocyte [Mardahl 2016]; STAT4 controls Gcnt1 expression in Th1 cells, several several conserved and non-conserved predicted STAT4 binding sites are determined. Functional importance of STAT4 for P-lig induction and specifically on the enhancer as a transactivating factor. Prolonged T-bet binding to the Gcnt1 enhancer [Mardahl 2016]
Source tissue in Homo sapiens: skin [Mardahl 2016, Sumardika 2018]; Th1 cell [Mardahl 2016]; breast cancer cell [Sumardika 2018]; carcinoma cell (GCNT3 is elevated in skin and mesothelioma cells and in some lung and breast cancer cells) [Sumardika 2018]; lung cancer cell [Sumardika 2018]; melanoma cell (GCNT3 is overexpressed in highly metastatic melanomas) [Sumardika 2018]; mesothelioma cell [Sumardika 2018]; quantitative RT-PCR expression analysis [Sumardika 2018]; WM-115 cell [Sumardika 2018]; colorectal cancer cell (GCNT3 gene expression is downregulated in colorectal cancer (CRC) samples in comparison to non-pathological colon tissue) [Fernandez 2018]; epithelial ovarian cancer cell (GCNT3 expression analysis in a cohort of 56 EOC patients, followed by a meta-analysis of more than one thousand patients, overview) [Fernandez 2018]; HT-29 cell (high levels of endogenous GCNT3) [Fernandez 2018]; integrated transcriptomic and proteomic analyses reveal that GCNT3 is linked to cellular cycle, mitosis and proliferation. The non-invasive HT-29 cell line, that is isolated from a primary tumor, shows GCNT3 expression (mRNA and protein). By contrast, cells belonging to metastatic and invasive SW family, e.g. SW620 and SW5FU, do not exhibit measurable GCNT3 expression [Fernandez 2018]; AGS cell (an EBVnGC cell line) [Liu 2020]; BGC-823 cell (an EBVnGC cell line) [Liu 2020]; gastric cancer cell (GCNT3 expression in Epstein-Barr virus (EBV)-associated gastric cancer cells and tissues is lower than in EBV-negative gastric cancer cells (EBVnGC) and tissues, and high expression is significantly associated with advanced tumor-lymph node metastasis. GCNT3 is closely related to the ERK signaling pathway and epithelial mesenchymal transition (EMT), regulating cell proliferation, migration, and invasion) [Liu 2020]; GT-38 cell (an EBVaGC cell line) [Liu 2020]; GT-39 cell (an EBVaGC cell line) [Liu 2020]; HGC-27 cell (an EBVnGC cell line) [Liu 2020]; GCNT3 is highly expressed in both NSCLC tissues and cell lines, and higher expression is significantly associated with advanced tumor lymph node metastasis (TNM) stage, positive lymph node metastasis, and poor overall survival. GCNT3 expression is associated with lymph node metastasis and age. But the expression level of GCNT3 is not correlated with gender, tumor location, differentiation grade, etc.. Expression of GCNT3 is lower in EBVaGC cells and tissues than that in EBVnGC cells and tissues [Liu 2020]; non-small cell lung cancer cell (GCNT3 is highly expressed in both NSCLC tissues and cell lines) [Liu 2020]
Source tissue in Homo sapiens: SGC-7901 cell (an EBVnGC cell line) [Liu 2020]; SNU-719 cell (an EBVaGC cell line) [Liu 2020]
Post-translational modification in Homo sapiens: glycoprotein N-glycans at both glycosylation sites [Toki 1997]; glycoprotein binds concanavalin A [Toki 1997]; glycoprotein (for C2GnT-I, the N-glycan chain linked to Asn-95 significantly contributes to the synthesis of functional P-selectin glycoprotein ligand-1 and is required to localize the enzyme to the cis/medial-Golgi compartment) [Prorok-Hamon 2005]; phosphoprotein (phosphorylation increases activity) [Ben-Mahmud 2006]
Variants in Homo sapiens: T60A site-directed mutagenesis, highly reduced activity [Toki 1997]; T60A/T97A site-directed mutagenesis, no activity, no secretion of Sf9 cells [Toki 1997]; T97A site-directed mutagenesis, 50% reduced activity [Toki 1997]; C100S (mutant enzyme with 10% of wild-type activity) [Yang 2003]; C151S (inactive mutant protein) [Yang 2003]; C172S (inactive mutant protein) [Yang 2003]; C199S (inactive mutant protein) [Yang 2003]; C217S (mutant enzyme with 41% of wild-type activity. Similar Km and Vmax values for Galbeta(1-3)GalNAcalpha-p-nitrophenol, Km-value for UDP-N-acetyl-D-glucosamine is 2.9fold higher than wild-type value. In contrast to wild-type enzyme, the mutant enzyme is not inhibited by sulfhydryl reagents and is not stimulated by reducing agents) [Yang 2003]; C372S (inactive mutant protein) [Yang 2003]; C381S (inactive mutant protein) [Yang 2003]; C413S (inactive mutant protein) [Yang 2003]; C59S (inactive mutant protein) [Yang 2003]; DELTA407-428 (inactive mutant protein) [Yang 2003]; T60A (about 65% of the wild-type in vitro activity, mutation results in a significant increase in electrophoretic mobilities of the protein) [Prorok-Hamon 2005]; T60A/T97A (about 6% of the wild-type in vitro activity, mutant loses the ability of branching P-selectin glycoprotein ligand-1 O-glycans) [Prorok-Hamon 2005]; T97A (about 25% of the wild-type in vitro activity, mutation results in a significant increase in electrophoretic mobilities of the protein) [Prorok-Hamon 2005]; construction of a catalytic dead GCNT3 (mutGCNT3) cDNA designed for expression as C-terminally 3xMyc-6His-tagged deletion form (lacking the region from 323 aa through 438 aa). siRNA-mediated GCNT3 suppression in WM-266-4 cells. Forced expression of mutGCNT3 significantly downregulates migration activity of WM-266-4 cells under either the presence or absence of S100A8/A9 in culture [Sumardika 2018]; GCNT3 downregulation by shGCNT3 7. GCNT3 overexpression reduces 5-fluorouracil resistance in colorectal cancer (CRC) cells. GCNT3 overexpression reduces proliferation, invasion and changes metabolic capacities of CRC cells. Genomic analysis of GCNT3 overexpression, overview [Fernandez 2018]; knockdown of GCNT3 using GCNT3-specific small interfering RNAs: siGCNT3-1 (GCUACUGCGAGCUGUGUAUTT), and siGCNT3-2 (GCUCAGUGCCGUGGAAAUATT). Reduction of the expression of endogenous GCNT3 by siRNA transfection in SGC7901 and BGC823 cells. Epstein-Barr virus (EBV) miRNA miR-BART1-5p specifically targets GCNT3. miR-BART1-5p suppresses GCNT3 expression, cell proliferation, and migration in EBVnGC, and the MiR-BART1-5p inhibitor increases GCNT3 expression, cell proliferation, and migration in transfected GT39 and GT38 cells. NF-kappaB can activate the expression of multiple miR-BARTs, including miR-BART1-5p [Liu 2020]
Subunits in Homo sapiens: monomer (1 * 58000, SDS-PAGE) [Yang 2003]
Molecular weight in Homo sapiens: amino acid sequence [Schwientek 2000]; 58000 Da (1 * 58000, SDS-PAGE) [Yang 2003]
pH optimum in Homo sapiens: 7 [Schachter 1989]; 7 (assay at) [Brockhausen 1991a, Brockhausen 2009]
Temperature optimum in Homo sapiens: 30 °C (assay at) [Schachter 1989]; 37 °C (assay at) [Kuhns 1993, Brockhausen 1991a]; 37 assay at [Toki 1997]
Thermal stability in Homo sapiens: 37 °C (decrease of activity, in the presence of Triton X-100) [Schachter 1989]
Stability in Homo sapiens: freeze-drying and resuspension in 10 mM Tris-HCl, pH 8.0, 1 mM EDTA, 95% remaining activity [Toki 1997]
Storage in Homo sapiens: -70°C, microsomal preparation, detergent-free 0.25 M sucrose suspension, several years [Schachter 1989]; -70°C, crude enzyme extract, stable up to 1 year [Toki 1997]; 4°C, stable in solution or after lyophilization for several months [Toki 1997]; -80°C, stable for at least 6 months, wild-type enzyme [Yang 2003]
Cloning in Homo sapiens: expression in Spodoptera frugiperda Sf9 insect cells via baculovirus infection, truncated enzyme form [Toki 1997]; overexpression in KM3 leukemia cell line [Nakamura 1998]; expression in human pancreatic cancer cell line Panc1-MUC1, which lacks enzyme C2GnT activity, alters the expression of MUC1-epitope in the same cell line [Beum 1999]; cloning and expression of isozyme 3 in Spodoptera frugiperda Sf9 insect cells via baculovirus infection, secretion of the enzyme [Schwientek 2000]; coexpression of isozyme 3 with leukosialin as substrate in CHO cells for in vivo activity assay of the enzyme [Schwientek 2000]; DNA sequence determination and analysis [Schwientek 2000]; expression of the soluble catalytic domain in insect cells [Yang 2003]; wild-type and mutant enzymes expressed in CHO-K1 cells [Prorok-Hamon 2005]; transfection into JKT-1 cells [Hatakeyama 2010]; gene GCNT3 expression analysis in pancreatic cancer and in healthy pancreatic tissue, gene expression profiling and transcriptome analysis [Rao 2016]; gene GCNT3, quantitative reverse-transcription PCR enzyme expression analysis [Gonzalez-Vallinas 2015]; gene GCNT2, recombinant expression in COS7 cells [Miyamoto 2013]; recombinant expression of C-terminally c-Myc-tagged betaC2GnT-M in Panc1 cells, transient expression of GFP-tagged C2GnT-M in HeLa cells. Yeast two-hybrid analysis of the interactions between KRT1 protein head, tail, or rod domain and the cytoplasmic peptides of hC2GnT-M [Petrosyan 2015]; gene GCNT1 , recombinant expression in CHO-K1 cells. Glycosylation-related genes in CHO-K1 cells are present, but strictly suppressed and regulated. CHO cells are transiently co-transfected with plasmids encoding extended C1 beta3GnT3, C2 beta6GnT1, or C3 beta3GnT6 with or without ST6Gal I or CHST4, respectively, and resulting O-glycan and core chain spectrum, overview [Liu 2015]; gene Gcnt1, identification of the Gcnt1 promoter, identification of a putative distal regulatory element of the Gcnt1 gene by mapping H3K4me2 and H3K27me3 across the Gcnt1 locus, sequence comparisons, phylogenetic analysis of promoters, overview. The distal regulatory region is an enhancer forGcnt1 for which STAT4 is functionally important. Prolonged T-bet binding to the Gcnt1 enhancer [Mardahl 2016]; gene GCNT3, recombinant expression of C-terminally 3xMyc-6His-tagged wild-type enzyme and deletion mutant mutGCNT3 [Sumardika 2018]; gene GCNT3, recombinant overexpression in SW620 and SW5FU cell lines, genomic analysis of GCNT3 overexpression, quantitative RT-PCR enzyme expression analysis, genomic and proteomic landscapes of GCNT3 are linked to cell cycle and response to drug pathways. GCNT3 overexpression does not significantly change cell growth in Caov3 cells, VEGFA expression is downregulated in GCNT3 Caov3 cells [Fernandez 2018]
Cloning in Homo sapiens: cotransfection and expression of Epstein-Barr virus (EBV) miRNA miR-BART1-5p and GCNT3 in HEK-293T and SGC7901 cells [Liu 2020]
Purification in Homo sapiens: partially, recombinant from Sf9 insect cells [Toki 1997]

References:
[Schachter 1989] Schachter, H.; Brockhausen, I.; Hull, E. High-performance liquid chromatography assays for N-acetylglucosaminyltransferases involved in N- and O-glycan synthesis (1989), Methods Enzymol., 179, 351-397.
[Higgins 1991] Higgins, E.A.; Siminovitch, K.A.; Zhuang, D.; Brockhausen, I.; Dennis, J.W. Aberrant O-linked oligosaccharide biosynthesis in lymphocytes and platelets from patients with the Wiskott-Aldrich syndrome (1991), J. Biol. Chem., 266, 6280-6290.
[Kuhns 1993] Kuhns, W.; Rutz, V.; Paulsen, H.; Matta, K.L.; Baker, M.A.; Barner, M.; Granovsky, M.; Brockhausen, I. Processing O-glycan core 1, Galb1-3GalNAca-R. Specificities of core 2, UDP-GlcNAc: Galbeta1-3GalNAc-R(GlcNAc to GalNAc) beta6-N-acetylglucosaminyltransferase and CMP-sialic acid: Galbeta1-3GalNAc-R alpha3-sialyltransferase (1993), Glycoconjugate J., 10, 381-394.
[Vavasseur 1995] Vavasseur, F.; Yang, J.M.; Dole, K.; Paulsen, H.; Brockhausen, I. Synthesis of O-glycan core 3: characterization of UDP-GlcNAc:GalNAc-R beta3-N-acetyl-glucosaminyltransferase activity from colonic mucosal tissues and lack of the activity in human cancer cell lines (1995), Glycobiology, 5, 351-357.
[Toki 1994] Toki, D.; Granovsky, M.A.; Reck, F.; Kuhns, W.; Baker, M.A.; Matta, K.L.; Brockhausen, I. Inhibition of UDP-GlcNAc:Gal beta 1-3GalNAc-R (GlcNAc to GalNAc) beta 6-N-acetylglucosaminyltransferase from acute myeloid leukaemia cells by photoreactive nitrophenyl substrate derivatives (1994), Biochem. Biophys. Res. Commun., 198, 417-423.
[Toki 1997] Toki, D.; Sarkar, M.; Yip, B.; Reck, F.; Joziasse, D.; Fukuda, M.; Schachter, H.; Brockhausen, I. Expression of stable human O-glycan core 2 beta-1,6-N-acetylglycosaminyltransferase in Sf9 insect cells (1997), Biochem. J., 325, 63-69.
[Nakamura 1998] Nakamura, M.; Kudo, T.; Narimatsu, H.; Furukawa, Y.; Kikuchi, J.; Asakura, S.; Yang, W.; Iwase, S.; Hatake, K.; Miura, Y. Single glycosyltransferase, core 2 beta1-6-N-acetylglucosaminyltransferase, regulates cell surface sialyl-Lex expression level in human pre-B lymphocytic leukemia cell line KM3 treated with phorbolester (1998), J. Biol. Chem., 273, 26779-26789.
[Beum 1999] Beum, P.V.; Singh, J.; Burdick, M.; Hollingsworth, M.A.; Cheng, P.W. Expression of core 2 beta-1,6-N-acetylglucosaminyltransferase in a human pancreatic cancer cell line results in altered expression of MUC1 tumor-associated epitopes (1999), J. Biol. Chem., 274, 24641-24648.
[Schwientek 2000] Schwientek, T.; Yeh, J.C.; Levery, S.B.; Keck, B.; Merkx, G.; Van Kessel, A.G.; Fukuda, M.; Clausen, H. Control of O-glycan branch formation: molecular cloning and characterization of a novel thymus-associated core 2 beta1,6-N-acetylglucosaminyltransferase (2000), J. Biol. Chem., 275, 11106-11113.
[Brockhausen 1991a] Brockhausen, I.; Kuhns, W.; Schachter, H.; Matta K.L.; Sutherland, D.R.; Baker, M.A. Biosynthesis of O-glycans in leukocytes from normal donors and from patients with leukemia: increase in O-glycan core 2 UDP-GlcNAc:Galbeta3GalNAcalpha-R (GlcNAc to GalNAc) beta(1,6)-N-acetylglucosaminyltransferase in leikemic cells (1991), Cancer Res., 51, 1257-1263.
[Brockhausen 1991b] Brockhausen, I.; Romero, P.A.; Herscovics, A. Glycosyltransferase changes upon differentiation of CaCo-2 human colonic adenocarcinoma cells (1991), Cancer Res., 51, 3136-3142.
[Beum 2005] Beum, P.V.; Basma, H.; Bastola, D.R.; Cheng, P.W. Mucin biosynthesis: upregulation of core 2 beta 1,6 N-acetylglucosaminyltransferase by retinoic acid and Th2 cytokines in a human airway epithelial cell line (2005), Am. J. Physiol., 288, L116-124.
[Yang 2003] Yang, X.; Qin, W.; Lehotay, M.; Toki, D.; Dennis, P.; Schutzbach, J.S.; Brockhausen, I. Soluble human core 2 beta6-N-acetylglucosaminyltransferase C2GnT1 requires its conserved cysteine residues for full activity (2003), Biochim. Biophys. Acta, 1648, 62-74.
[Prorok-Hamon 2005] Prorok-Hamon, M.; Notel, F.; Mathieu, S.; Langlet, C.; Fukuda, M.; El-Battari, A. N-glycans of core2 beta(1,6)-N-acetylglucosaminyltransferase-I (C2GnT-I) but not those of alpha(1,3)-fucosyltransferase-VII (FucT-VII) are required for the synthesis of functional P-selectin glycoprotein ligand-1 (PSGL-1): effects on P-, L- and E-selectin (2005), Biochem. J., 391, 491-502.
[Ben-Mahmud 2006] Ben-Mahmud, B.M.; Chan, W.H.; Abdulahad, R.M.; Datti, A.; Orlacchio, A.; Kohner, E.M.; Chibber, R. Clinical validation of a link between TNF-alpha and the glycosylation enzyme core 2 GlcNAc-T and the relationship of this link to diabetic retinopathy (2006), Diabetologia, 49, 2185-2191.
[Hagisawa 2005] Hagisawa, S.; Ohyama, C.; Takahashi, T.; Endoh, M.; Moriya, T.; Nakayama, J.; Arai, Y.; Fukuda, M. Expression of core 2 beta1,6-N-acetylglucosaminyltransferase facilitates prostate cancer progression (2005), Glycobiology, 15, 1016-1024.
[Falkenberg 2007] Falkenberg, V.R.; Fregien, N. Control of core 2 beta1,6 N-acetylglucosaminyltransferase-I transcription by Sp1 in lymphocytes and epithelial cells (2007), Glycoconj. J., 24, 511-519.
[Valenzuela 2007] Valenzuela, H.F.; Pace, K.E.; Cabrera, P.V.; White, R.; Porvari, K.; Kaija, H.; Vihko, P.; Baum, L.G. O-glycosylation regulates LNCaP prostate cancer cell susceptibility to apoptosis induced by galectin-1 (2007), Cancer Res., 67, 6155-6162.
[Julien 2007] Julien, S.; Grimshaw, M.J.; Sutton-Smith, M.; Coleman, J.; Morris, H.R.; Dell, A.; Taylor-Papadimitriou, J.; Burchell, J.M. Sialyl-Lewis(x) on P-selectin glycoprotein ligand-1 is regulated during differentiation and maturation of dendritic cells: a mechanism involving the glycosyltransferases C2GnT1 and ST3Gal I (2007), J. Immunol., 179, 5701-5710.
[Brockhausen 2009] Brockhausen, I.; Dowler, T.; Paulsen, H. Site directed processing: role of amino acid sequences and glycosylation of acceptor glycopeptides in the assembly of extended mucin type O-glycan core 2 (2009), Biochim. Biophys. Acta, 1790, 1244-1257.
[Hatakeyama 2010] Hatakeyama, S.; Kyan, A.; Yamamoto, H.; Okamoto, A.; Sugiyama, N.; Suzuki, Y.; Yoneyama, T.; Hashimoto, Y.; Koie, T.; Yamada, S.; Saito, H.; Arai, Y.; Fukuda, M.; Ohyama, C. Core 2 N-acetylglucosaminyltransferase-1 expression induces aggressive potential of testicular germ cell tumor (2010), Int. J. Cancer, 127, 10521-10529.
[Sato 2016] Sato, T.; Yoneyama, T.; Tobisawa, Y.; Hatakeyama, S.; Yamamoto, H.; Kojima, Y.; Mikami, J.; Mori, K.; Hashimoto, Y.; Koie, T.; Ohyama, C. Core 2 beta-1, 6-N-acetylglucosaminyltransferase-1 expression in prostate biopsy specimen is an indicator of prostate cancer aggressiveness (2016), Biochem. Biophys. Res. Commun., 470, 150-156.
[Rao 2016] Rao, C.; Janakiram, N.; Madka, V.; Kumar, G.; Scott, E.; Pathuri, G.; Bryant, T.; Kutche, H.; Zhang, Y.; Biddick, L.; Gali, H.; Zhao, Y.; Lightfoot, S.; Mohammed, A. Small-molecule inhibition of GCNT3 disrupts mucin biosynthesis and malignant cellular behaviors in pancreatic cancer (2016), Cancer Res., 76, 1965-1974.
[Gonzalez-Vallinas 2015] Gonzalez-Vallinas, M.; Vargas, T.; Moreno-Rubio, J.; Molina, S.; Herranz, J.; Cejas, P.; Burgos, E.; Aguayo, C.; Custodio, A.; Reglero, G.; Feliu, J.; Ramirez de Molina, A. Clinical relevance of the differential expression of the glycosyltransferase gene GCNT3 in colon cancer (2015), Eur. J. Cancer, 51, 1-8.
[Miyamoto 2013] Miyamoto, T.; Suzuki, A.; Asaka, R.; Ishikawa, K.; Yamada, Y.; Kobara, H.; Nakayama, J.; Shiozawa, T. Immunohistochemical expression of core 2 beta1,6-N-acetylglucosaminyl transferase 1 (C2GnT1) in endometrioid-type endometrial carcinoma: a novel potential prognostic factor (2013), Histopathology, 62, 986-993.
[Petrosyan 2015] Petrosyan, A.; Ali, M.F.; Cheng, P.W. Keratin 1 plays a critical role in Golgi localization of core 2 N-acetylglucosaminyltransferase M via interaction with its cytoplasmic tail (2015), J. Biol. Chem., 290, 6256-6269.
[Liu 2015] Liu, J.; Jin, C.; Cherian, R.M.; Karlsson, N.G.; Holgersson, J. O-glycan repertoires on a mucin-type reporter protein expressed in CHO cell pools transiently transfected with O-glycan core enzyme cDNAs (2015), J. Biotechnol., 199, 77-89.
[Kojima 2015] Kojima, Y.; Yoneyama, T.; Hatakeyama, S.; Mikami, J.; Sato, T.; Mori, K.; Hashimoto, Y.; Koie, T.; Ohyama, C.; Fukuda, M.; Tobisawa, Y. Detection of core2 beta-1,6-N-acetylglucosaminyltransferase in post-digital rectal examination urine is a reliable indicator for extracapsular extension of prostate cancer (2015), PLoS ONE, 10, e0138520.
[Tseng 2017] Tseng, T.H.; Lin, T.W.; Chen, C.Y.; Chen, C.H.; Lin, J.L.; Hsu, T.L.; Wong, C.H. Substrate preference and interplay of fucosyltransferase 8 and N-acetylglucosaminyltransferases (2017), J. Am. Chem. Soc., 139, 9431-9434 .
[Mardahl 2016] Mardahl, M.; Schroeter, M.F.; Engelbert, D.; Pink, M.; Sperandio, M.; Hamann, A.; Syrbe, U. Core 2 beta1,6-N-acetylglucosaminyltransferase-I, crucial for P-selectin ligand expression is controlled by a distal enhancer regulated by STAT4 and T-bet in CD4+ T helper cells 1 (2016), Mol. Immunol., 77, 132-140 .
[Sumardika 2018] Sumardika, I.W.; Youyi, C.; Kondo, E.; Inoue, Y.; Ruma, I.M.W.; Murata, H.; Kinoshita, R.; Yamamoto, K.I.; Tomida, S.; Shien, K.; Sato, H.; Yamauchi, A.; Futami, J.; Putranto, E.W.; Hibino, T.; Toyooka, S.; Nishibori, M.; Sakaguchi, M. beta-1,3-Galactosyl-O-glycosyl-glycoprotein beta-1,6-N-acetylglucosaminyltransferase 3 increases MCAM stability, which enhances S100A8/A9-mediated cancer motility (2018), Oncol. Res., 26, 431-444 .
[Fernandez 2018] Fernandez, L.P.; Sanchez-Martinez, R.; Vargas, T.; Herranz, J.; Martin-Hernandez, R.; Mendiola, M.; Hardisson, D.; Reglero, G.; Feliu, J.; Redondo, A.; Ramirez de Molina, A. The role of glycosyltransferase enzyme GCNT3 in colon and ovarian cancer prognosis and chemoresistance (2018), Sci. Rep., 8, 8485 .
[Liu 2020] Liu, J.; Zhang, Y.; Liu, W.; Zhang, Q.; Xiao, H.; Song, H.; Luo, B. MiR-BART1-5p targets core 2beta-1,6-acetylglucosaminyltransferase GCNT3 to inhibit cell proliferation and migration in EBV-associated gastric cancer (2020), Virology, 541, 63-74 .